Organism: Mus musculus

Ligands in cell-cell communication lists:
Progesterone (made or released through Hsd3b1): listed by CellChatDB v2; Progesterone signalling; non-protein signaling

Receptor: Catsper3+Catsperd